mini-ykkC regulon
Caulobacter segnis ATCC 21756, RegPrecise 3

Biological process: Multidrug resistance
Regulator family: RF01068
Regulog: mini-ykkC - Caulobacterales
Regulator type: RNA regulatory element
Size: 1 genes in 1 operons
Method: comparative genomics reconstruction; positions are relative to the first gene's start codon

Regulated operons:
- ykkC. Element: CGCGGGGACGACCCC... at -69 (score 50.4). Genes: ykkC (Cseg_0241): Quaternary ammonium compound-resistance protein sugE.
